Regulon: rpsB regulon
Organism: Bacillus subtilis subsp. subtilis str. 168
Source: Abasy Atlas
Regulator gene: BSU16490, ribosomal protein S2

Repressed targets (1):
- rpsB (BSU16490), 30S ribosomal protein S2: weak evidence
